Automatic matches of the figure's words to Homo sapiens gene names (unchecked): CYP11A1, CYP17A1, CYP19A1, STS

Caption: Schematic overview of the estrogen biosynthetic pathway. The rate-limiting step in estrogen production is mediated by cytochrome P-450 19A1 (CYP19A1), which codes for aromatase, and is colored in red in the grey box. CYP11A1, cytochrome P-450 11A1; CYP17A1, cytochrome P-450 17A1; CYP19A1, cytochrome P-450 19A1; HSD3B, 3β-hydroxysteroid dehydrogenases
Paper: A Novel Method to Differentiate Tonsil-Derived Mesenchymal Stem Cells In Vitro into Estrogen-Secreting Cells. Hee-Yeon Kim, et al. Tissue Eng Regen Med. 2021 Apr;18(2):253-264. PMC8012432, F1
Pathway figure: Novel Method to Differentiate Tonsil-Derived Mesenchymal Stem Cells In Vitro into Estrogen-Secreting Cells
